Organism: Chlorobaculum parvum (strain DSM 263 / NCIMB 8327) (Chlorobium vibrioforme subsp. thiosulfatophilum)

Sub-pathway: dUMP from dCTP (dUTP route)
Step 2 of 2: Deoxyuridine 5'-triphosphate nucleotidohydrolase, gene dut (Cpar_0747), UniProt B3QML1, EC 3.6.1.23
  dUTP + H2O = dUMP + diphosphate + H(+) [RHEA:10248]
  Cofactors: Mg(2+)
  Evidence for the pathway: by sequence model

Pathway: dUMP biosynthesis (pyrimidine metabolism) in Chlorobaculum parvum (strain DSM 263 / NCIMB 8327) (Chlorobium vibrioforme subsp. thiosulfatophilum).
